Possible Homo sapiens genes, matched automatically to the figure's text: ATF6, XBP1, EIF2A, ATF4

Caption: Scheme of the unfolded protein response (UPR), showing the sites of action of compounds that inhibit protein kinase RNA-like endoplasmic reticulum kinase (PERK) signaling.The UPR is mediated by three endoplasmic reticulum (ER)-resident transmembrane proteins that sense ER stress. Once activated, the kinase PERK phosphorylates eukaryotic translation initiation factor 2 (eIF2α) in the cytoplasm. This inhibits protein translation, reducing the overload of misfolded proteins. Growth arrest and DNA-damage-inducible protein-34 (GADD34), a protein phosphatase upregulated by the PERK pathway, dephosphorylates eIF2α, providing a negative feedback mechanism that contributes to rapidly restoring protein synthesis upon resolution of ER stress. Sustained activation of PERK/eIF2α-P signaling causes chronic translational attenuation leading to synapse loss and neurodegeneration, and selectively enhances translation of ATF4 that induces the expression of C/EBP homologous protein (CHOP), eventually triggering apoptosis. Activated inositol-requiring enzyme 1 (IRE1) initiates the unconventional splicing of the mRNA encoding the transcriptional factor X-box-binding protein 1 (XBP1) to produce sXBP1, a more stable form of XBP1 with a potent transactivator domain that enhances transcription of genes involved in protein folding, secretion and ER-associated degradation. Activating transcription factor 6 (ATF6) is transported to the Golgi where it is processed within the transmembrane domain to release the cytosolic domain, which translocates to the nucleus (nATF6) and induces the expression of ER chaperones. GSK2606414 is a potent inhibitor of PERK. Trazodone and dibenzoylmethane (DBM) reverse translational attenuation, acting downstream of eIF2α-P.
Paper: Neuroprotective modulation of the unfolded protein response in Marinesco-Sjögren syndrome: PERK signaling inhibition and beyond. Elena Restelli, et al. Neural Regen Res. 2019 Jan;14(1):62-64. PMC6263005, F1
Pathway figure: Neuroprotective modulation of the unfolded protein response in Marinesco-Sjögren syndrome: PERK signaling inhibition and beyond
